MNXR171363: reaction in the MetaNetX namespace

Reaction: H(+) (MNXM1) + D-maltopentaonate (MNXM747023) = D-maltopentaono-1,5-lactone (MNXM747018) + H2O (WATER)
Mass and charge balanced.
Compounds:
- H(+) (MNXM1; mnx:PROTON), H, charge 1, SMILES [H+]
- D-maltopentaonate (MNXM747023; chebi:143191), C30H51O27, charge -1, SMILES O=C([O-])[C@H](O)[C@@H](O)[C@H](O[C@H]1O[C@H](CO)[C@@H](O[C@H]2O[C@H](CO)[C@@H](O[C@H]3O[C@H](CO)[C@@H](O[C@H]4O[C@H](CO)[C@@H](O)[C@H](O)[C@H]4O)[C@H](O)[C@H]3O)[C@H](O)[C@H]2O)[C@H](O)[C@H]1O)[C@H](O)CO
- D-maltopentaono-1,5-lactone (MNXM747018; chebi:143186), C30H50O26, charge 0, SMILES O=C1O[C@H](CO)[C@@H](O[C@H]2O[C@H](CO)[C@@H](O[C@H]3O[C@H](CO)[C@@H](O[C@H]4O[C@H](CO)[C@@H](O[C@H]5O[C@H](CO)[C@@H](O)[C@H](O)[C@H]5O)[C@H](O)[C@H]4O)[C@H](O)[C@H]3O)[C@H](O)[C@H]2O)[C@H](O)[C@H]1O
- H2O (WATER; mnx:WATER), H2O, charge 0, SMILES [H]O[H]

The same reaction in each source database:
- Rhea 59716: D-maltopentaono-1,5-lactone + H2O = D-maltopentaonate + H(+)
